PH 163
Rattus norvegicus, Comparative Toxicogenomics Database, MeSH C104857

Interactions in context:
- PH 163 inhibits the reaction [IL13 protein results in increased expression of MUC5AC protein] (PMID 12654629)
- PH 163 binds to and results in decreased activity of LTB4R protein (PMID 12654629)
